Organism: Aliivibrio fischeri (strain MJ11) (Vibrio fischeri)

Sub-pathway: D-glyceraldehyde 3-phosphate and acetaldehyde from 2-deoxy-alpha-D-ribose 1-phosphate
Step 1 of 2: Phosphopentomutase, gene deoB (VFMJ11_0508), UniProt B5FAA0, EC 5.4.2.7
  2-deoxy-alpha-D-ribose 1-phosphate = 2-deoxy-D-ribose 5-phosphate [RHEA:27658]
  alpha-D-ribose 1-phosphate = D-ribose 5-phosphate [RHEA:18793]
  Cofactors: Mn(2+)
  Location: Cytoplasm
  Evidence for the pathway: by sequence model
Step 2 of 2: Deoxyribose-phosphate aldolase, gene deoC (VFMJ11_0506), UniProt B5FA98, EC 4.1.2.4
  2-deoxy-D-ribose 5-phosphate = D-glyceraldehyde 3-phosphate + acetaldehyde [RHEA:12821]
  Location: Cytoplasm
  Function: Catalyzes a reversible aldol reaction between acetaldehyde and D-glyceraldehyde 3-phosphate to generate 2-deoxy-D-ribose 5-phosphate.
  Evidence for the pathway: by sequence model

Pathway: 2-deoxy-D-ribose 1-phosphate degradation (carbohydrate degradation) in Aliivibrio fischeri (strain MJ11) (Vibrio fischeri).
